SynGO synapse annotation of Pcdh8
Organism: Rattus norvegicus
Type: Gene Ontology causal activity model
Rationale: Fig.1: "Arcadlin Is Associated with N-Cadherin at Hippocampal Synaptic Puncta" Literal: The expression of arcadlin in cultures treated with IBMX and forskolin was confined to glutamate decarboxylase 65 (GAD6)-negative, non-GABAergic neurons (Figure 1E, arrow). In such neurons, arcadlin showed punctate distribution in dendrites (Figure 1F, arrow). The arcadlin puncta were not colocalized or apposed to the GAD6-puncta, which correspond to inhibitory axonal termini (Figure 1F, arrowhead). In contrast, the arcadlin-puncta colocalized with postsynaptic markers for excitatory synapses, such as PSD-95 and the NMDA receptor subunit NR1, as well as N-cadherin (Figure 1G). Arcadlin was expressed in developing axonal growth cones of young neurons, showing that arcadlin is also present in developing presynaptic membranes (Figure 1H, arrow). - Based on the known transmembrane topology of the protein, the "integral component of ... membrane" term was chosen.. Experimental description: - Tissues were from rat: "Rat brain sections, cultured hippocampal neurons, ..."
Gene products: Pcdh8

Annotated activities:
1. activity of Pcdh8 [cell-based assay, confocal microscopy, immunodetection assay: PMID 17988630]
   occurs in: postsynaptic membrane (part of glutamatergic synapse (part of hippocampal formation)) [PMID 17988630]